Pathway figure: Signal transduction mechanisms regulating early, adhesion-independent, and late, adhesion-dependent neutrophil ROS generation
Paper: Class I Phosphoinositide-3-Kinases and Src Kinases Play a Nonredundant Role in Regulation of Adhesion-Independent and -Dependent Neutrophil Reactive Oxygen Species Generation. Laura Fumagalli, et al. J Immunol. ;190(7):3648-3660. PMC4280093, F8
Possible Homo sapiens genes, matched automatically to the figure's text: DUOX2, RAC1, DUOX1, NOX4, NOX3, NCF4, VAV2, KRAS, PLCB3, NRAS, HRAS, NCF1, NOX5, CYBA, PLCB4, NCF2, PLCB1, PLCB2, VAV1, NOX1, VAV3, TNFRSF1A, CYBB, RASGRP4

Caption: Model for signal transduction mechanisms regulating early, adhesion-independent, and late, adhesion-dependent neutrophil ROS generation. Trimeric G proteins coupled to fMLF receptor(s) (fMLF-R) dissociate in a β/γ heterodimer and a Gαi subunit upon ligand–receptor interaction. The β/γ heterodimer activates PI3Kγ that promotes formation of PIP3. The evidence that Ras activation and phosphorylation of the Ras downstream target ERK is virtually absent in PI3Kγ-deficient murine neutrophils (, ) suggests that activation of GEFs for Ras by PIP3 may result in activation of class IA PI3Ks. However, this scenario is complicated by the recent demonstration that G protein–coupled receptors impinge on PI3Kγ via a PLCβ/diacylglycerol/RasGRP4 pathway (blue arrows) that plays a key role in PI3K-dependent neutrophil responses (). Taken together, these findings point to the existence of a positive-feedback circuit of PI3K activation implicating Ras/PI3Kγ/Ras. Gαi, β-arrestin bound to the receptor–G protein complex or the G protein– coupled receptor directly, impinges on SFKs (, ). For the sake of simplicity, only the first possibility is highlighted in the drawing. Although mechanism of activation of SFKs by trimeric G protein–coupled receptors in neutrophils is still unknown, several reports pointed to a role of SFKs in signal transduction by this class of receptors (, , –). Activation of PI3Kγ and SFKs are both essential for the early activation of NADPH oxidase by fMLF, and either deficiency or inhibition of these kinases results in a marked or total suppression of ROS formation in murine or human neutrophils, respectively (, ). Because inhibitors of the class IA PI3K isoforms PI3Kα and PI3Kδ inhibit the early phase of ROS generation (), it is likely that a positive-feedback circuit triggered by PI3Kγ/Ras results in activation of class IA PI3Ks. Albeit, using selective inhibitors, we found that PI3Kβ plays a minor role in the early response to fMLF, this PI3K isoform has been implicated in the prolonged, late phase of ROS generation by neutrophils adhering to Aspergillus hyphae or immune complexes (, ). It is likely that class IA PI3Ks play a highly redundant role in regulation of this response. SFKs play a minor role in activation of class IA PI3Ks (broken arrow) in the early response to fMLF. In fact, inhibition of SFKs by PP2 in human, or deficiency of Hck, Fgr, and Lyn in murine, neutrophils only slightly inhibits, or has no effect on, phosphorylation of the PI3K downstream target AKT, respectively (). SFK inhibition () or deficiency () result in a total or marked reduction of ROS generation. One important target of SFKs is the Vav family of GEFs for Rac. Inhibition of SFKs by PP2 in human, or deficiency of Hck, Fgr, and Lyn in murine, neutrophils results in a total inhibition of Vav phosphorylation (). Following interaction with chemoattractants, TNF, or other cytokines, neutrophils generate ROS in a fashion characterized by lateness and β2 integrin dependency (). This response is totally independent of PI3Kγ (, ), and requires class IA PI3Ks and SFKs (, ). SFKs regulate class IA PI3Ks in the course of this response (, ) and are essential for phosphorylation of Vav proteins ().
